Automatic matches of the figure's words to Homo sapiens gene names (unchecked): B4GALT1, COX5A, MT-ND4L, NDUFAB1, MPC2, CYP3A4, DCAF6, NLRP12, PROS1, HSPA1L, CFH, ANXA5, UBIAD1, TAPBPL, F7, C2, ERN1, IFNA8

Caption: Metaboanalyst joint pathway enrichment analysis with both significant DEGs and metabolites input from coho and rainbow trout livers. Pathways represented with a circle were significantly impacted by chemical exposure (p ≤ 0.05, according to a Holm-Bonferroni adjustment). Treatments: 6PPD-q (6Q), 9,10-Anthraquinone (AQ), co-exposure (CE)
Paper: Metabolic Disruption in Salmonids Following Co-Exposure to Road Runoff Contaminants 6PPD-Quinone and 9,10-Anthraquinone. Miranda Jackson, et al. Sci Total Environ. 2026 Jan 10;1011(NA). PMC13175681, F5
Pathway figure: Metaboanalyst joint pathway enrichment analysis with both significant DEGs and metabolites input from coho and rainbow trout livers
